Curated chemical-gene interactions, Comparative Toxicogenomics Database
Organism: Canis lupus familiaris

Effects on cell and tissue processes:
- the compound results in increased cardiac muscle contraction, in Heart Ventricles (PMID 8323415)
- the compound results in decreased regulation of blood pressure, in Blood Vessels (PMID 8323415)
- the compound results in increased regulation of heart rate, in Heart (PMID 8323415)

Compound: pranidipine (MeSH C048161)
